Relations of Homo sapiens PRKXP1 in Comparative Toxicogenomics Database, through Pathway Commons
Pathway Commons computed the links between genes from records about chemicals. Many just mean that two genes share a chemical or a treatment in the cited papers.

PRKXP1 has its expression controlled by NOG [PMID 27188386].
PRKXP1 is affected by N,N-diethyl-m-toluamide [PMID 28991164]; aristolochic acid A [PMID 33212167]; dorsomorphin [PMID 27188386]; fipronil [PMID 28991164]; phenylmercury acetate [PMID 26272509, 27188386]; sodium arsenite [PMID 29301061, 34032870]; valproic acid [PMID 23179753, 26272509, 27188386].